Fatty acid metabolism (tetradecanoic acid; c14:0) in Acinetobacter baumannii ATCC 19606 = CIP 70.34 = JCM 6841
Subsystem of Curated model of A. baumannii ATCC 19606 (BioModels MODEL2406250008), a genome-scale metabolic model of Acinetobacter baumannii ATCC 19606 = CIP 70.34 = JCM 6841. It holds 1 reaction and 24 genes.

1. oxidation of tetradecanoic acid (R185), EC 6.2.1.3, 1.3.99.-, 1.3.99.3, 1.3.99.13, 4.2.1.17, 1.1.1.35, 2.3.1.16, 2.3.1.9, 1.3.99.7
   Tetradecanoic acid + 7 CoA + 6 FAD + 6 NAD+ + ATP => 7 Acetyl-CoA + 6 FADH2 + 6 NADH + AMP + Diphosphate  (cytoplasm)
   Genes: PROKKA_00477 and (PROKKA_03590 or PROKKA_02492 or PROKKA_00821) and PROKKA_02218 and (PROKKA_03336 or PROKKA_00914) and (PROKKA_02348 or PROKKA_01590 or PROKKA_03335) and (PROKKA_00996 or PROKKA_00568 or PROKKA_03338 or PROKKA_03672 or PROKKA_03728 or PROKKA_03089 or PROKKA_01638 or PROKKA_02023 or PROKKA_03742 or PROKKA_03721 or PROKKA_03671 or PROKKA_00204 or PROKKA_00821 or PROKKA_00997) and PROKKA_00822

Genes: PROKKA_00477, PROKKA_03590, PROKKA_02492, PROKKA_00821, PROKKA_02218, PROKKA_03336, PROKKA_00914, PROKKA_02348, PROKKA_01590, PROKKA_03335, PROKKA_00996, PROKKA_00568, PROKKA_03338, PROKKA_03672, PROKKA_03728, PROKKA_03089, PROKKA_01638, PROKKA_02023, PROKKA_03742, PROKKA_03721, PROKKA_03671, PROKKA_00204, PROKKA_00997, PROKKA_00822